Organism: Bos taurus
Type: enzyme
General function: Involved in insulin receptor binding

Associated metabolites:
D-Glucose

Protein: Sorbin and SH3 domain containing 1 (gene SORBS1, UniProt Q0VCF1, BMDBP02146)